Pathway: L-proline biosynthesis
Organism: Citrobacter koseri (strain ATCC BAA-895 / CDC 4225-83 / SGSC4696)

Class: Amino-acid biosynthesis

Sub-pathway: L-glutamate 5-semialdehyde from L-glutamate
Step 1 of 2: Glutamate 5-kinase, gene proB (CKO_02953), UniProt A8AKP5, EC 2.7.2.11
  L-glutamate + ATP = L-glutamyl 5-phosphate + ADP [RHEA:14877]
  Location: Cytoplasm
  Evidence for the pathway: by sequence model
Step 2 of 2: Gamma-glutamyl phosphate reductase, gene proA (CKO_02952), UniProt A8AKP4, EC 1.2.1.41
  L-glutamate 5-semialdehyde + phosphate + NADP(+) = L-glutamyl 5-phosphate + NADPH + H(+) [RHEA:19541]
  Location: Cytoplasm
  Function: Catalyzes the NADPH-dependent reduction of L-glutamate 5-phosphate into L-glutamate 5-semialdehyde and phosphate. The product spontaneously undergoes cyclization to form 1-pyrroline-5-carboxylate.
  Evidence for the pathway: by sequence model
